TPP - Campylobacteraceae
Campylobacteraceae, RegPrecise 3

Biological process: Riboflavin biosynthesis
Effector: Thiamine pyrophosphate
Regulator family: RF00059
Regulator type: RNA regulatory element
Genomes: Campylobacter jejuni subsp. jejuni NCTC 11168 (1 genes); Campylobacter coli RM2228 (1 genes); Campylobacter lari RM2100 (5 genes); Campylobacter upsaliensis RM3195 (1 genes)

Regulated gene orthologs, most conserved first:
- thiC (Thiamine biosynthesis protein ThiC): 4 of 4 genomes (Cj0453, CCO0544, Cla_1025, CUP0321)
- thiD (Phosphomethylpyrimidine kinase (EC 2.7.4.7)): 1 of 4 genomes (Cla_1124)
- thiM (Hydroxyethylthiazole kinase (EC 2.7.1.50)): 1 of 4 genomes (Cla_1123)
- thiE (Thiamin-phosphate pyrophosphorylase (EC 2.5.1.3)): 1 of 4 genomes (Cla_1122)
- hemD (Uroporphyrinogen-III synthase (EC 4.2.1.75)): 1 of 4 genomes (Cla_1121)
